Relations of Homo sapiens aflatoxin B1 exo-8,9-epoxide in Recon X, through Pathway Commons
These relations were computed from reaction records, so a cited paper may support only one of the underlying steps.

aflatoxin B1 exo-8,9-epoxide is produced from aflatoxin B1 [PMID 8975785, 15454734, 15579107, 16385575].